Kinase: Prkca (protein kinase C alpha)
Species: Bos taurus
Database: PhosphoSitePlus kinase-substrate dataset
Notation: residue and position, then seven residues on each side, with modifiable residues in lower case

Substrates (4):
- GNG12 (G protein subunit gamma 12): S3 _____MSsKTASTNN (in vivo, mouse kinase)
- H1-2 (H1.2 linker histone, cluster member): S104 KGTGASGsFKLNKKA in Linker_histone (in vitro, rat kinase)
- ANXA2 (annexin A2): S26 TPPSAyGsVKAYTNF (in vitro, rat kinase)
- PFKFB2 (6-phosphofructo-2-kinase/fructose-2,6-biphosphatase 2): T476 TPLSSSNtIRRPRNY (in vitro, rat kinase)
